Fostroxacitabine bralpamide hydrochloride (USAN)
KEGG drug D12452

[Properties]
* Formula: C22H30BrN4O8P. HCl
* Exact mass: 624.0751
* Mol weight: 625.83

[Efficacy]
* Antineoplastic, Antimetabolite

[Targets]
* DNA polymerase

[Class]
* Antineoplastic
* DG02018  Antimetabolite
* DG01958  Nucleic acid derivative, antineoplastic
* DG01439  Arabinofuranosyl type antineoplastic

[Classification]
* Drug groups > Antineoplastic > DG02018  Antimetabolite > DG01958  Nucleic acid derivative, antineoplastic > DG01439  Arabinofuranosyl type antineoplastic > DG03244  Fostroxacitabine

[Comment]
* Prodrug
* Treatment of hepatocellular carcinoma (HCC) and other liver cancers
* Chemical structure group: DG03244

[Cross-references]
* CAS: 2416950-25-7
* PubChem: 497620865
